MIBiG BGC0002474: agrobactin

Organism: Agrobacterium tumefaciens (NCBI taxon 358)
Biosynthetic class: NRPS, Type I
Locus: AB083344.2. Evidence linking the locus to the compound: Knock-out studies
Annotation: completeness unknown, quality questionable.

Compounds
- agrobactin: SMILES C[C@@H]1[C@H](N=C(O1)C2=C(C(=CC=C2)O)O)C(=O)N(CCCCNC(=O)C3=C(C(=CC=C3)O)O)CCCNC(=O)C4=C(C(=CC=C4)O)O; database ids npatlas:NPA018820

Genes, in cluster order
- agbF (BAC57933.1): probable non-ribosomal peptide synthase. predicted role: biosynthetic, additional; domain order Heterocyclization
- agbC (BAC16757.2): probable isochorismate synthase. predicted role: biosynthetic, additional
- agbE (BAC16758.1): probable 2,3-dihydroxybenzoate-AMP ligase protein. predicted role: biosynthetic, additional; domain order AMP-binding
- agbB (BAC16759.1): probable 2,3-dihydro-2,3-dihydroxybenzoate synthetase, isochorismatase protein. predicted role: biosynthetic, additional; domain order PP-binding
- agbA (BAC16760.1): probable 2,3-dihydro-2,3-dihydroxybenzoate dehydrogenase protein. predicted role: biosynthetic, additional; domain order PKS_KR
- agbD (BAC57934.1): probable phosphopantetheinyl transferase. predicted role: biosynthetic, additional; domain order ACPS

References: PMID 12207035